Perspectives on miRNAs Targeting DKK1 for Developing Hair Regeneration Therapy
Perspectives on miRNAs Targeting DKK1 for Developing Hair Regeneration Therapy. Dimitri Papukashvili, et al. Cells. 2021 Nov;10(11):2957. PMC8616136, F3

Illustration of Wnt/β-catenin signaling pathway inhibition by DKK1 in AGA. In the AGA population the T level is elevated. T is converted into DHT by 5αR, which binds to AR and prevents the dephosphorylation of GSK-3β. GSK-3β induces the phosphorylation of β-catenin via the destruction complex. Phosphorylated β-catenin is degraded by the proteasome. On the other hand, DKK1 is also secreted that antagonizes Wnt/β-catenin signaling via LRP5/6 inhibition. As a result, the Wnt/β-catenin signaling pathway is inactivated and target genes are not expressed. Abbreviations: T, testosterone; DHT, dihydrotestosterone; 5αR, 5 alpha-reductase; AR, androgen receptor; DKK1, dickkopf-related protein 1; Wnt, wingless and integrated-1; Fz, frizzled; LRP5/6, low-density lipoprotein receptor-related proteins 5/6; GSK-3β, glycogen synthase kinase 3β; CK1, casein kinase 1; DVL, dishevelled; APC, adenomatous polyposis coli; TCF/LEF, T-cell factor/lymphoid enhancer factor.

Text mining of the figure suggests these Homo sapiens genes: AR, GSK3B, APC, CTNNB1, LRP6, LRP5, DKK1
